EMID1 (Homo sapiens): relations recorded in Comparative Toxicogenomics Database
This database curates links between chemicals and genes. Its gene-to-gene pairs are inferred by rule, often only because both genes are linked to the same chemical, so the cited papers may not show a direct effect.

EMID1 is affected by Aflatoxin B2 alpha [PMID 30157460]; CGP 52608 [PMID 28238834]; N(alpha)-methyl-L-tryptophan [PMID 31054353]; Zinc deficiency [PMID 15226459]; acrylamide [PMID 28959563, 32763439]; all-trans-retinoic acid [PMID 33167477]; benzo[a]pyrene [PMID 27901495, 30157460]; ethanol [PMID 31059573]; methylmercury chloride [PMID 28001369]; silicon dioxide [PMID 25895662]; sunitinib [PMID 31533062]; triclosan [PMID 30510588]; urethane [PMID 28818685]; valproic acid [PMID 29154799]; zinc sulfate [PMID 15226459].
EMID1 is in a complex with RORA.